ykkC-yxkD regulon
Synechocystis sp. PCC 6803, RegPrecise 3

Biological process: Multidrug resistance
Regulator family: RF00442
Regulog: ykkC-yxkD - Cyanobacteria
Regulator type: RNA regulatory element
Size: 6 genes in 1 operons
Method: comparative genomics reconstruction; positions are relative to the first gene's start codon

Regulated operons:
Operon speB-hypA-hypB-uctB-uctP-uctA
  Element: GGGATATTGTTTCTA... at -196 (score 87)
  speB (sll1077): Agmatine ureohydrolase (EC 3.5.3.11)
  hypA (sll1078): [NiFe] hydrogenase nickel incorporation protein HypA
  hypB (sll1079): [NiFe] hydrogenase nickel incorporation-associated protein HypB
  uctB (sll1080): Urea carboxylase-related ABC transporter, periplasmic substrate-binding protein
  uctP (sll1081): Urea carboxylase-related ABC transporter, permease protein
  uctA (sll1082): Urea carboxylase-related ABC transporter, ATPase protein
